Possible Homo sapiens genes, matched automatically to the figure's text: HCAR2, PIK3CA, PIK3CB, PIK3CD, PIK3CG, PIK3R3, PIK3R4, PIK3R5, PIK3R6, PIK3R1, PIK3R2, AKT1, AKT2, AKT3, BCL2, BAX, CASP3, CASP7

Caption: Schematic diagram illustrating the signaling pathway identified. Monomethyl fumarate (MMF) activates the HCAR2 (GPR109A) receptor on cardiomyocytes. HCAR2 is coupled to Gi proteins; upon MMF binding, the G αiβγ subunits stimulate the PI3K/Akt signaling cascade. Activated Akt phosphorylates and modulates downstream targets to promote cell survival—for example, Akt increases the level of anti-apoptotic Bcl-2 and inhibits pro-apoptotic factors like Bax and caspase-9. This leads to reduced activation of executioner caspases (casp-3, -7) and thus attenuates apoptosis of cardiomyocytes. By preventing ischemia-induced cardiomyocyte apoptosis, MMF limits infarct size and mitigates adverse left ventricular remodeling following an MI (depicted at bottom: coronary occlusion leads to MI and cell death, which MMF can ameliorate via the HCAR2-Akt pathway). This mechanism is supported by our experimental results and is consistent with known cardioprotective signaling pathways. MMF, monomethyl fumarate; MI, myocardial infarction; HCAR2, Hydroxycarboxylic Acid Receptor 2; Bax, Bcl-2–associated X protein; PI3K, Phosphatidylinositol 3-kinase
Paper: Monomethyl fumarate confers cardioprotection after myocardial infarction via HCAR2-dependent activation of PI3K/Akt signaling. Yifeng Zhang, et al. Cell Death Discov. 2026;12(NA). PMC12847698, F9
Pathway figure: Proposed mechanism by which MMF protects the heart from post-MI injury
